# HES6 (hes family bHLH transcription factor 6)

Organism: Homo sapiens
Source: OmniPath curated transcription factor targets

Targets, with the resources that list them (2):
- HTR1A (5-hydroxytryptamine receptor 1A): CollecTRI, DoRothEA, ExTRI, GEREDB, TRRUST; PMID 18499474
- ASCL1 (achaete-scute family bHLH transcription factor 1): CollecTRI, DoRothEA, TRRUST; PMID 16103883
